SLC2A4RG: pathway-derived functional interactions
Reactome functional interaction network. Organism: Homo sapiens.

- SLC2A4RG is acted on by [expression control] CEBPB, EP300, ESRRA, HNF4A, HNF4G, MYC, TCF12, ZZZ3.